Pathway figure: Mitochondria and Caspases Tune Nmnat-Mediated Stabilization to Promote Axon Regeneration
Paper: Mitochondria and Caspases Tune Nmnat-Mediated Stabilization to Promote Axon Regeneration. Li Chen, et al. PLoS Genet. 2016 Dec;12(12):e1006503. PMC5173288, Fig 8

Caption: (A) A 48h NP assay was performed in bsk-overexpressing neurons. The green line indicates a stabilized dendrite. Statistical significance was determined by a Fisher’s exact test and the numbers above the bars indicate numbers of neurons analyzed. *** p<0.001. Control data is from . (B) Axon regeneration assays were performed in neurons overexpressing bsk paired with either mCD8-RFP or Nmnat RNAi. UAS-mCD8-RFP was expressed as a control for Nmnat RNAi to keep the number of UAS-controlled transgenes constant and rule out Gal4 dilution effects. Red arrows mark sites of axon injury. The green star indicates the tip of the converted dendrite. Statistical significance was determined by a Mann-Whitney test. Error bars represent SD. *** p<0.001. (C) A summary model of the results is shown. Axon injury activates the DLK/bsk/fos response pathway. The AP-1 transcription factor fos turns on early injury responses that include Nmnat-mediated NP (indicated by darker cell outline in middle image), microtubule dynamics (short green lines in middle image) and mitochondrial fission. NP is mediated by Nmnat, which, if unchecked dampens subsequent regeneration. Caspases and mitochondrial fission counteract NP. (D) Reduction of caspases, increased bsk or fos, or increased Nmnat result in excess or longer than normal NP. Unbalanced NP dampens regeneration.
